Cadmium Chloride
Daphnia pulex, Comparative Toxicogenomics Database, MeSH D019256

Cadmium Chloride results in increased expression of mRNA:
- CHIT1, CPR1, CPR50CB, MT1 (PMID 18154678)
- MT3, MT4 (PMID 24113165)

Cadmium Chloride results in decreased expression of mRNA:
- CPA1, MRPS11 (PMID 18154678)
